# adenylylsulfate sulfohydrolase
KEGG reaction R00531

Equation:
Adenylyl sulfate + H2O <=> AMP + Sulfate

Compounds:
* H2O (C00001, H2O)
* AMP (C00020, C10H14N5O7P)
* Sulfate (C00059, H2SO4)
* Adenylyl sulfate (C00224, C10H14N5O10PS)

Substrate-product pairs:
* AMP / Adenylyl sulfate (RC00007)
* Sulfate / Adenylyl sulfate (RC02809)

Pathways:
* Sulfur metabolism (map00920)
* Metabolic pathways (map01100)

Enzymes:
* adenylylsulfatase (EC 3.6.2.1)

Orthologs:
* sulfate adenylyltransferase (ADP) / adenylylsulfatase (HINT4, K22966): Arabidopsis HINT4

Cross-references:
* RHEA: 17044
